Ortholog: chromosome 3 open reading frame 10
KEGG ortholog K05752
Symbol: C3ORF10, HSPC300

## Pathways
- Cadherin signaling (map04519)
- Regulation of actin cytoskeleton (map04810)
- Pathogenic Escherichia coli infection (map05130)
- Salmonella infection (map05132)

## Genes in model organisms
- Homo sapiens (human): BRK1
- Mus musculus (house mouse): Brk1
- Drosophila melanogaster (fruit fly): HSPC300
- Arabidopsis thaliana (thale cress): BRK1
- Rattus norvegicus (rat): Brk1
- Danio rerio (zebrafish): brk1
- Oryza sativa japonica (Japanese rice): 4331242

## References
- Derivery E et al. Free Brick1 is a trimeric precursor in the assembly of a functional wave complex. PLoS One 3:e2462 (2008) doi:10.1371/journal.pone.0002462
